Organism: Arabidopsis thaliana

Reactions catalysed
(S)-2,3-Epoxysqualene => β-seco-amyrin

Enzyme or complex: Beta-seco-amyrin synthase (Seco-amyrin synthase, PEN6, UniProt Q9SYN1)